Glioma
KEGG network variation map nt06273, Homo sapiens
Category: Disease view; Cancer

## Members
- EGF-EGFR-RAS-ERK signaling pathway (N00001): EGF -> EGFR -> GRB2 -> SOS -> RAS -> RAF -> MEK -> ERK -> CCND1
- Mutation-activated EGFR to RAS-ERK signaling pathway (N00513): EGFR* -> GRB2 -> SOS -> RAS -> RAF -> MEK -> ERK -> CCND1
- Amplified EGFR to RAS-ERK signaling pathway (N00006): EGFR* -> GRB2 -> SOS -> RAS -> RAF -> MEK -> ERK
- EGFR-overexpression to RAS-ERK signaling pathway (N00041): EGFR* -> GRB2 -> SOS -> RAS -> RAF -> MEK -> ERK
- PDGF-PDGFR-RAS-ERK signaling pathway (N00015): PDGF -> PDGFR -> GRB2 -> SOS -> RAS -> RAF -> MEK -> ERK
- PDGF-overexpression to RAS-ERK signaling pathway (N00016): PDGF* -> PDGFR -> GRB2 -> SOS -> RAS -> RAF -> MEK -> ERK
- Amplified PDGFR to RAS-ERK signaling pathway (N00018): PDGFR* -> GRB2 -> SOS -> RAS -> RAF -> MEK -> ERK
- EGF-EGFR-PI3K signaling pathway (N00033): EGF -> EGFR -> PI3K -> PIP3 -> AKT -| BAD
- Mutation-activated EGFR to PI3K signaling pathway (N00514): EGFR* -> PI3K -> PIP3 -> AKT -| BAD
- Amplified EGFR to PI3K signaling pathway (N00035): EGFR* -> PI3K -> PIP3 -> AKT -> MTOR
- EGFR-overexpression to PI3K signaling pathway (N00042): EGFR* -> PI3K -> PIP3 -> AKT -> MTOR -> S6K
- PDGF-PDGFR-PI3K signaling pathway (N00039): PDGF -> PDGFR -> PI3K -> PIP3 -> AKT -> MTOR -> S6K
- Amplified PDGFR to PI3K signaling pathway (N00040): PDGFR* -> PI3K -> PIP3 -> AKT -> MTOR
- PTEN-PIP3-AKT signaling pathway (N00220): PTEN -| PIP3 -> AKT
- Deleted PTEN to PI3K signaling pathway (N00051): PTEN* // PIP3 -> AKT
- Mutation-inactivated PTEN to PI3K signaling pathway (N00052): PTEN* // PIP3 -> AKT
- EGF-EGFR-PLCG-CAMK signaling pathway (N00026): EGF -> EGFR -> PLCG -> IP3 -> Ca2+ -> CALM == CAMK
- Amplified EGFR to PLCG-CAMK signaling pathway (N00027): EGFR* -> PLCG -> IP3 -> Ca2+ -> CALM == CAMK
- PDGF-PDGFR-PLCG-CAMK signaling pathway (N00028): PDGF -> PDGFR -> PLCG -> IP3 -> Ca2+ -> CALM == CAMK
- Amplified PDGFR to PLCG-CAMK signaling pathway (N00029): PDGFR* -> PLCG -> IP3 -> Ca2+ -> CALM == CAMK
- MDM2-p21-Cell cycle G1/S (N00066): CDKN2A -| MDM2 -| TP53 => CDKN1A -| (CCND+CDK4/6) -> RB1 // E2F
- Deleted p14(ARF) to p21-cell cycle G1/S (N00067): CDKN2A* // MDM2 -| TP53 => CDKN1A -| (CCND+CDK4/6) -> RB1 // E2F
- Amplified MDM2 to p21-cell cycle G1/S (N00068): MDM2* -| TP53 => CDKN1A -| (CCND+CDK4/6) -> RB1 // E2F
- p16-Cell cycle G1/S (N00069): CDKN2A -| (CCND+CDK4/6) -> RB1 // E2F
- Deleted p16(INK4a) to p16-cell cycle G1/S (N00071): CDKN2A* // (CCND+CDK4/6) -> RB1 // E2F
- Amplified CDK4 to cell cycle G1/S (N00072): (CCND+CDK4*) -> RB1 // E2F
- Loss of RB1 to cell cycle G1/S (N00074): RB1* // E2F
- Mutation-inactivated TP53 to transcription (N00115): TP53* // (CDKN1A,GADD45,BAX,BAK1,DDB2,POLK)

## Diseases
- Glioma (H00042)

## Cross-references
- PATH: hsa05214
